4-methylhistamine
Gallus gallus, Comparative Toxicogenomics Database, MeSH C025566

Interactions in context:
- 4-methylhistamine binds to and results in increased activity of HRH2 protein (PMID 12065605)
